Pathway figure: Molecular Chaperones in Parkinson’s Disease – Present and Future
Paper: Molecular Chaperones in Parkinson’s Disease – Present and Future. Darius Ebrahimi-Fakhari, et al. J Parkinsons Dis. ;1(4):299-320. PMC3264060, F1

Caption: Synopsis. The role of molecular chaperones in Parkinson’s disease can be summarized by two leading hypotheses: I) Molecular chaperones protect neurons against α-synuclein induced toxicity and II) Depletion of molecular chaperones exacerbates protein toxicity and neurodegeneration. Molecular chaperones are neuroprotective because of a myriad of actions that mitigate protein misfolding and aggregation. UPS (ubiquitin-proteasome system); ALP (autophagy-lysosomal pathway)
